Organism: Pyrobaculum calidifontis (strain DSM 21063 / JCM 11548 / VA1)

Sub-pathway: succinate from succinyl-CoA (ligase route)
Step 1 of 1: Succinate--CoA ligase [ADP-forming] subunit beta, gene sucC (Pcal_1657), UniProt A3MWQ7, EC 6.2.1.5
  succinyl-CoA + ADP + phosphate => succinate + ATP + CoA [RHEA:17661]
  succinyl-CoA + GDP + phosphate => GTP + succinate + CoA [RHEA:22120]
  Cofactors: Mg(2+)
  Evidence for the pathway: by sequence model

Pathway: tricarboxylic acid cycle (carbohydrate metabolism) in Pyrobaculum calidifontis (strain DSM 21063 / JCM 11548 / VA1).
